# ST3GAL2 (CMP-N-acetylneuraminate-beta-galactosamide-alpha-2,3-sialyltransferase 2, Q16842), Homo sapiens

Lipid metabolism enzyme curated in SwissLipids (SLP:000001388). Curated reactions: 8.

- Ganglioside GA1 (d18:1) + CMP-N-acetyl-beta-neuraminate => Ganglioside GM1b (d18:1) + H+ + CMP(2-) [RHEA:47561]
- CMP-N-acetyl-beta-neuraminate + Ganglioside GD1b (d18:1) => H+ + CMP(2-) + Ganglioside GT1b (d18:1) [RHEA:47573]
- CMP-N-acetyl-beta-neuraminate + Ganglioside GD1b => CMP(2-) + Ganglioside GT1b + H+ [RHEA:48241]
- CMP-N-acetyl-beta-neuraminate + Ganglioside GA1 => CMP(2-) + H+ + Ganglioside GM1b [RHEA:48245]
- CMP-N-acetyl-beta-neuraminate + Ganglioside GM1 (d18:1(4E)/18:0) => H+ + CMP(2-) + Ganglioside GD1a (d18:1(4E)/18:0) [RHEA:48249]
- Ganglioside GM1a + CMP-N-acetyl-beta-neuraminate => CMP(2-) + Ganglioside GD1a + H+ [RHEA:48261]
- CMP-N-acetyl-beta-neuraminate + Ganglioside GM1 (d18:1) => H+ + CMP(2-) + Ganglioside GD1a (d18:1) [RHEA:18022]
- CMP-N-acetyl-β-neuraminate + globoside GalGb4Cer => CMP + globoside MSGG + H+ [RHEA:65373]